# small regulatory RNA SdsR
KEGG ortholog K28181
Symbol: sdsR, ryeB

[Functional classification]
  KEGG Orthology (KO) > Brite Hierarchies > Protein families: signaling and cellular processes > Prokaryotic defense system
  KEGG Orthology (KO) > Brite Hierarchies > RNA family > Non-coding RNAs
  Prokaryotic defense system > Toxin-antitoxin system (TA system) > Type VIII TA system > SdsR-RyeA
  Non-coding RNAs > Other prokaryotic RNA > Small regulatory RNA

[Genes in model organisms]
  Escherichia coli K-12 MG1655: sdsR

[References]
  Choi JS et al. The small RNA, SdsR, acts as a novel type of toxin in Escherichia coli. RNA Biol 15:1319-1335 (2018) doi:10.1080/15476286.2018.1532252
